# AT1G71340, glycerophosphodiester phosphodiesterase (Arabidopsis thaliana)

Lipid-related gene in the LIPID MAPS Proteome Database (LMP010421). Gene ID 843475. UniProt F4I8H8.

Synonyms: F3I17.1; F3I17_1
Alternate names: glycerophosphodiester phosphodiesterase
EC Number: 3.1.4.46
Catalytic Activity: A glycerophosphodiester + H(2)O = an alcohol + sn-glycerol 3-phosphate. {ECO:0000250 UniProtKB:Q9SGA2}.
Similarity: Belongs to the glycerophosphoryl diester phosphodiesterase family. {ECO:0000305}.
Similarity: Contains 1 GP-PDE domain. {ECO:0000255}.
Subcellular Location: Membrane {ECO:0000255}; Single-pass membrane protein {ECO:0000255}.
Tissue Specificity: Expressed in rosette and cauline leaves. {ECO:0000269 PubMed:21323773}.
GO function: glycerophosphodiester phosphodiesterase activity (IEA)
GO process: glycerol metabolic process (IEA); lipid metabolic process (IEA)
Domains: Glycerophosphoryl diester phosphodiesterase; PLC-like phosphodiesterase, TIM beta/alpha-barrel domain